Signed pathway graph from Reactome. Organism: Homo sapiens.

eNOS:Caveolin-1 is a complex of palmitoylated, myristoylated eNOS dimer, CAV1
eNOS:Caveolin-1:NOSTRIN complex is a complex of NOSTRIN homotrimer, eNOS:Caveolin-1
eNOS:Caveolin-1:NOSTRIN complex activates or gives rise to (+) eNOS:Caveolin-1:NOSTRIN:Dynamin-2
eNOS:Caveolin-1:NOSTRIN:dynamin-2:N-WASP is a complex of eNOS:Caveolin-1:NOSTRIN:Dynamin-2, WASL
eNOS:Caveolin-1:NOSTRIN:dynamin-2:N-WASP activates or gives rise to (+) eNOS:Caveolin-1:NOSTRIN:dynamin-2:N-WASP

Genes (3): CAV1, NOSTRIN, WASL

Pathway: NOSTRIN mediated eNOS trafficking